Organism: Saccharomyces cerevisiae S288C
Source: YeastPathways SGD 22.5

Reaction steps:
1. a 5,10-methylenetetrahydrofolate + 3-methyl-2-oxobutanoate + H2O => 2-dehydropantoate + a tetrahydrofolate (EC 2.1.2.11)
   enzyme: 3-methyl-2-oxobutanoate hydroxymethyltransferase, encoded by ECM31 (YBR176W); evidence: experimental, PMID 16232925, 11154694, 19266201
2. H+ + 2-dehydropantoate + NADPH => (R)-pantoate + NADP+ (EC 1.1.1.169)
   enzyme: 2-dehydropantoate 2-reductase, encoded by PAN5 (YHR063C)
3. spermine + oxygen + H2O => spermidine + 3-aminopropanal + hydrogen peroxide (EC 1.5.3.17, 1.5.3.16)
   enzyme: spermine oxidase, encoded by FMS1 (YMR020W); cofactors: FAD; Km spermine 10 µM; evidence: experimental, PMID 12670477
4. reaction without a stored equation
5. β-alanine + (R)-pantoate + ATP => H+ + (R)-pantothenate + diphosphate + AMP (EC 6.3.2.1)
   enzyme: pantoate β-alanine ligase, encoded by PAN6 (YIL145C); evidence: experimental, PMID 19266201
   follows step 2
6. (R)-pantothenate + ATP => H+ + (R)-4'-phosphopantothenate + ADP (EC 2.7.1.33)
   enzyme: pantothenate kinase, encoded by CAB1 (YDR531W); evidence: experimental, PMID 19266201
7. (R)-4'-phosphopantothenate + L-cysteine + CTP => H+ + (R)-4'-phosphopantothenoyl-L-cysteine + diphosphate + CMP (EC 6.3.2.5)
   no enzyme is linked to this step in the database
8. H+ + (R)-4'-phosphopantothenoyl-L-cysteine => 4'-phosphopantetheine + CO2 (EC 4.1.1.36)
   enzyme: phosphopantothenoylcysteine decarboxylase, encoded by CAB3 (YKL088W) + VHS3 (YOR054C) + SIS2 (YKR072C); evidence: experimental, PMID 19266201, 19915539
9. H+ + 4'-phosphopantetheine + ATP => 3'-dephospho-CoA + diphosphate (EC 2.7.7.3)
   enzyme: pantetheine-phosphate adenylyltransferase, encoded by CAB4 (YGR277C); evidence: experimental, PMID 19266201
10. 3'-dephospho-CoA + ATP => H+ + coenzyme A + ADP (EC 2.7.1.24)
   enzyme: dephospho-CoA kinase, encoded by CAB5 (YDR196C); evidence: experimental, PMID 19266201

Genes (13): ECM31, PAN5, FMS1, PAN6, CAB1, CAB3, VHS3, SIS2, CAB4, CAB5, CAB2, ALD2, ALD3

Pathway name: pantothenate and coenzyme A biosynthesis

Identifier: PANTOSYN2-PWY
Synonyms: pantsyn
Pathway class: Cofactor, Carrier, and Vitamin Biosynthesis
Linked pathways: spermine -> spermine biosynthesis
References: PMID 11154694

Summary:
Pantothenate (vitamin B5) is a metabolic precursor to the essential cofactor coenzyme A. It is synthesized de novo in plants, eubacteria, archaea, and many fungi, but not in animals who instead must acquire it from the environment. S. cerevisiae is able to synthesize pantothenate de novo, however some laboratory strains still require pantothenate supplementation in order to achieve optimal growth.

Synthesis of pantothenate requires two precursors: pantoate and -alanine. The source of -alanine for this pathway varies by organism; whereas bacteria produce -alanine in one-step via the decarboxylation of aspartate, S. cerevisiae derives -alanine in two steps from spermine, a polyamine produced in the methionine salvage pathway. In the S. cerevisiae route, spermine is oxidized by amine oxidase (Fms1p) to form 3-aminopropanal, which is subsequently converted to -alanine by an aldehyde dehydrogenase (Ald2p or Ald3p). Pantoate is synthesized from 2-ketoisovalerate (2-KIV), an intermediate in the biosynthesis of branched-chain amino acids. This occurs in two steps in S. cerevisiae: hydroxymethylation of 2-KIV via Ecm31p to form ketopantoate, and reduction of ketopantoate to pantoate via Pan5p. After its production, pantoate can be condensed with -alanine in a reaction catalyzed by pantothenate synthetase (Pan6p) to form pantothenate. Pantothenate may then go on to react with cysteine and ATP in a five-step pathway leading up to the synthesis of coenzyme A.

References: [PMID 15565250][PMID 11154694][PMID 10373490][PMID 12586697]
